LATS1: pathway-derived functional interactions
Reactome functional interaction network. Organism: Homo sapiens.

- LATS1 acts on [catalysis] WWTR1, YAP1.
- LATS1 is acted on by [catalysis] SAV1, STK3, STK4.
- LATS1 is acted on by [expression control] CEBPB, FOXA1, JUN, TCF7L2.
- LATS1 is functionally linked, without direction, to [same complex, shared input] MOB1A, MOB1B, NPHP4, WWC1.